Curated chemical-gene interactions, Comparative Toxicogenomics Database
Organism: Mus musculus

The compound results in increased degradation of protein:
- Ahr (PMID 12606767)
- Ptk2 (PMID 9973544)

The compound results in decreased expression of protein:
- Ahr (PMID 27105554)

The compound results in increased degradation of protein mutant form:
- Ahr (PMID 12606767)

The compound results in increased localization of protein:
- Ahr (PMID 12606767)

The compound results in decreased activity of protein:
- Csk (PMID 9664232)

The compound results in increased expression of mRNA:
- Cyp17a1 (PMID 15711029)

The compound results in increased expression of protein:
- Raf1 (PMID 8816498)

The compound results in decreased expression of mRNA:
- Tuba1a (PMID 27015953)

Interactions in context:
- benzyloxycarbonylleucyl-leucyl-leucine aldehyde inhibits the reaction [the compound results in increased degradation of AHR protein] (PMID 12237327, 12606767)
- the compound inhibits the reaction [Tetrachlorodibenzodioxin promotes the reaction [CSK protein binds to AHR protein]] (PMID 9664232)
- the compound results in increased localization of and results in increased degradation of AHR protein (PMID 12237327)
- lactacystin inhibits the reaction [the compound results in increased degradation of AHR protein] (PMID 12237327)
- the compound inhibits the reaction [CSK protein results in increased susceptibility to Tetrachlorodibenzodioxin] (PMID 9664232)
- the compound inhibits the reaction [Tetrachlorodibenzodioxin results in increased expression of CYP1A1 protein] (PMID 12237327)
- the compound inhibits the reaction [Tetrachlorodibenzodioxin inhibits the reaction [EGF protein binds to EGFR protein]] (PMID 9664232)
- the compound inhibits the reaction [ammonium trichloro(dioxoethylene-O,O'-)tellurate results in increased expression of FGF7 protein] (PMID 14656992)
- the compound inhibits the reaction [lipopolysaccharide, Escherichia coli O111 B4 results in increased expression of IL1B mRNA] (PMID 12571865)
- the compound inhibits the reaction [lipopolysaccharide, Escherichia coli O111 B4 results in increased expression of IL6 mRNA] (PMID 12571865)
- the compound inhibits the reaction [Tetradecanoylphorbol Acetate results in increased activity of MAP2K1 protein] (PMID 8816498)
- the compound inhibits the reaction [Tetradecanoylphorbol Acetate results in increased phosphorylation of and results in increased activity of MAPK1 protein] (PMID 8816498)
- the compound inhibits the reaction [Tetradecanoylphorbol Acetate results in increased phosphorylation of and results in increased activity of MAPK3 protein] (PMID 8816498)
- the compound inhibits the reaction [lipopolysaccharide, Escherichia coli O111 B4 results in increased expression of TNF mRNA] (PMID 12571865)

Effects on cell and tissue processes:
- the compound promotes the reaction [APP protein modified form results in increased cellular response to DNA damage stimulus], in Cerebrum, Blood Vessels, Endothelial Cells, Cells, Cultured (PMID 21520056)
- the compound results in increased positive regulation of cell death, in Embryonic Stem Cells, Cells, Cultured (PMID 27015953)
- the compound results in increased positive regulation of cell death, in Neural Stem Cells, Cells, Cultured (PMID 27015953)
- the compound promotes the reaction [APP protein modified form results in decreased telomerase activity], in Cerebrum, Blood Vessels, Endothelial Cells, Cells, Cultured (PMID 21520056)

Compound: geldanamycin (MeSH C001277)
